prenyl-P-P-GlcNAc-ManNAc-P-Gro (cpd24596) in ModelSEED biochemistry

formula C74H122N2O22P3, charge -3, mass 1486.0; SMILES CC(=O)N[C@@H]1[C@H](OC2[C@@H](CO)O[C@H](OP(=O)([O-])OP(=O)([O-])OC/C=C(/C)CC/C=C(/C)CC/C=C(/C)CC/C=C(/C)CC/C=C(/C)CC/C=C(/C)CC/C=C(/C)CC/C=C(/C)CC/C=C(\C)CC/C=C(\C)CCC=C(C)C)[C@H](NC(C)=O)[C@H]2O)O[C@H](CO)[C@@H](OP(=O)([O-])OC[C@H](O)CO)[C@@H]1O; InChIKey VALAJJHDWQFMQN-ZSZZJKOGSA-K

Synonyms: 4-O-[(2R)-glycerophospho]-N-acetyl-beta-D-mannosaminyl-(1->4)-N-acetyl-alpha-D-glucosaminyl-diphospho-ditrans,octacis-undecaprenol; Gro-P-ManNAc-GlcNAc-PP-undecaprenol; Gro-P-beta-D-ManNAc-(1->4)-alpha-D-GlcNAc-PP-Und

MetaCyc CPD-5802

Formed in:
- H2O [inside] + ATP [inside] + prenyl-P-P-GlcNAc-ManNAc-P-Gro [inside] => ADP [inside] + Phosphate [inside] + H+ [inside] + prenyl-P-P-GlcNAc-ManNAc-P-Gro [outside] (rxn18689, EC 3.6.3.40)
- CDPglycerol + N-Acetyl-beta-D-mannosaminyl-1,4-N-acetyl-D- glucosaminyldiphosphoundecaprenol <=> CMP + H+ + prenyl-P-P-GlcNAc-ManNAc-P-Gro (rxn27283, EC 2.7.8.-, 2.7.8.44)
Consumed in:
- CDP-ribitol + prenyl-P-P-GlcNAc-ManNAc-P-Gro <=> CMP + H+ + 4-O-[1-D-ribitylphospho-(2R)-1-glycerophospho]-N-acetyl-beta-D-mannosaminyl-(1->4)-N-acetyl-alpha-D-glucosaminyl-diphospho-ditrans,octacis-undecaprenol (rxn41473, EC 2.7.8.46)
- prenyl-P-P-GlcNAc-ManNAc-P-Gro + UDP-GalNAc <=> H+ + UMP + (1-O-phosphoryl-N-acetyl-beta-D-galactosaminyl)-sn-glycerophospho-4-O-N-acetyl-beta-D-mannosaminyl-(1->4)-N-acetyl-alpha-D-glucosaminyl-diphospho-ditrans,octacis-undecaprenol (rxn44724)
- CDPglycerol + prenyl-P-P-GlcNAc-ManNAc-P-Gro <=> CMP + Teichoic-P-Gro (rxn45281, EC 2.7.8.12)
- CDPglycerol + prenyl-P-P-GlcNAc-ManNAc-P-Gro <=> CMP + H+ + 4-O-[(2R)-glycerophospho]2-N-acetyl-beta-D-mannosaminyl-(1->4)-N-acetyl-alpha-D-glucosaminyl-diphospho-ditrans,octacis-undecaprenol (rxn47269, EC 2.7.8.45)